Pathway: thiamine diphosphate biosynthesis
Organism: Dehalococcoides mccartyi (strain ATCC BAA-2266 / KCTC 15142 / 195) (Dehalococcoides ethenogenes (strain 195))

Class: Cofactor biosynthesis

Member: Phosphomethylpyrimidine synthase, gene thiC (DET0775), UniProt Q3Z8E2, EC 4.1.99.17
  5-amino-1-(5-phospho-beta-D-ribosyl)imidazole + S-adenosyl-L-methionine = 4-amino-2-methyl-5-(phosphooxymethyl)pyrimidine + CO + 5'-deoxyadenosine + formate + L-methionine + 3 H(+) [RHEA:24840]
  Cofactors: [4Fe-4S] cluster
  Evidence for the pathway: by sequence model
